pinosylvin metabolism

Organisms with evidence: Pinus densiflora, Pinus strobus, Pinus sylvestris, Psilotum nudum
Source: MetaCyc
The source copy stores no step order; order and directions below are inferred from shared metabolites.

Steps:
1. 3 malonyl-CoA + cinnamoyl-CoA + 3 H+ => 4 coenzyme A + pinosylvin + 4 CO2 (EC 2.3.1.146; PINOSYLVIN-SYNTHASE-RXN)
   enzyme: pinosylvin synthase [Pinus strobus], encoded by STS2 (P48408), STS1 (P48407)
   enzyme: pinosylvin synthase, gene not recorded (protein subunit PSS1)
   enzyme: pinosylvin synthase [Pinus sylvestris], encoded by pSP-54, PSS1
   enzyme: pinosylvin synthase [Pinus densiflora], encoded by PDSTS1, PDSTS2, PDSTS3
   enzyme: pinosylvin synthase [Psilotum nudum], encoded by PnI, PnL
2. S-adenosyl-L-methionine + pinosylvin => H+ + pinosylvin monomethylether + S-adenosyl-L-homocysteine (RXN-7612)
   enzyme: pinosylvin-3-O-methyltransferase, gene not recorded (protein subunit PMT)
3. 3 H+ + 3-phenylpropanoyl-CoA + 3 malonyl-CoA => 4 CO2 + dihydropinosylvin + 4 coenzyme A (RXN-7611)
   enzyme: dihydropinosylvin synthase [Pinus strobus], encoded by STS2 (P48408)
   enzyme: dihydropinosylvin synthase, gene not recorded (protein subunit PSS1)
   enzyme: dihydropinosylvin synthase [Pinus sylvestris], encoded by PSS1

Genes (9): STS2, STS1, pSP-54, PSS1, PDSTS1, PDSTS2, PDSTS3, PnI, PnL

Identifier: PWY-5045
Pathway class: Metabolic Clusters; Stilbene Phytoalexin Biosynthesis; Stilbene Biosynthesis
Linked pathways: cinnamoyl-CoA -> salicylate biosynthesis III
Expected taxonomic range: Euphyllophyta
Expected taxonomic range: Coniferophyta
References: PMID 11202436, 11027734, 1536925, 11880657, 2033084, 10080690, 7698342, 1426272, 1451785, 14714142, 8083886, 7713888, 11762173

Summary:
General Background

Pinosylvin (3,5-dihydroxystilbene) is found predominantly as a constituent in the heartwood of trees but is also formed in response to biotic stress in young tree seedlings, thus considered as a phytoalexin. Unlike other related hydroxystilbenes such as resveratrol (resveratrol biosynthesis) pinosylvin lacks a hydroxyl group in ring B and originates by condensation of 3 malonyl-CoA and cinnamoyl-CoA instead of p-coumaroyl-CoA [PMID 10080690].

Beside pinosylvin (PS), pinosylvin monomethylether (PSM) is another major stilbene that has been found in heartwood of trees being considered as constitutive protectant preventing the decay of wood by microorganisms [Hart81] [Kindl85]. Both compounds are rapidly induced upon biotic stress, e.g. caused by the fungus Botrytis cinerea the pathogen of the gray-mold rot [PMID 1451785] or abiotic stress such as exposure to ozone [PMID 11027734] or UV [Gehlert90]. It has been demonstrated that pinosylvin and its monomethylether is much more effective to prevent the growth of most wood-rotting fungi than the also tested resveratrol [PMID 14714142].

The enzyme, stilbene synthase (STS), catalyzing the formation of pinosylvin belongs to the plant specific polyketide synthases (PKS) and is closely related to the chalcone synthase(s) (CHS) [PMID 2033084] [PMID 8083886]. Stilbene synthases (STS) are homodimeric, plant-specific polyketide synthases occurring in widely unrelated plants. Stilbene synthases function as unimodular PKS's with a single active site and each subunit of the protein is able to synthesize the end products but with lower efficiency and product specificity [PMID 7713888] [PMID 11880657].

Stilbene synthases have been found to represent a small multigene family in plants where the several members are differentially expressed in response to exogenous stimuli. This applies even to the most primitive vascular plant, i.e. Psilotum nudum [PMID 11762173] which contain a family of four CHS/STS synthases. The most receptive element to stress seems to correspond to only one sort of stilbene synthase [PMID 1451785] [PMID 10080690] in pine seedlings indicating a functional ranking among the STS's responsible for pinosylvin formation in heartwood and upon stress.

About This Pathway

The stilbene synthase specific for the catalyzation of pinosylvin not only accepts cinnamoyl-CoA but also its dihydro-isomer phenylpropionyl-CoA (dihydrocinnamoyl-CoA) forming dihydropinosylvin. However, this kind of reaction does not require a different enzyme (dihydropinosylvin synthase) as previously thought [PMID 1536925] but merely reflects the broader substrate acceptance of the pinosylvin-forming stilbene synthases [PMID 1426272] where some members of this family express a higher affinity towards phenylpropionyl-CoA than others. The product specificity and enzyme activity of different STS's can be influenced by a single amino acid exchange in the protein sequence [PMID 7698342].

The other enzyme of the pathway, pinosylvin methyltransferase (PMT) has been purified and sequenced [Chiron98]. The PMT like the STS is induced in the sapwood, phloem, and needles of conifers as a response to wounding, fungal attack [PMID 11027734] or chemical stress such as ozone or sulphur dioxide [Rosemann91] with pinosylvin and pinosylvin monomethylester accumulating in those tissues. The experimental data so far indicate a transcriptional induction of ozone-induced stilbene biosynthesis where the sequence of polyketide synthesis (pinosylvin) and O-methylation (pinosylvin monomethylether) is triggered upon stress [PMID 11202436]. As for the STS's the pinosylvin methyltransferase (PMS) represents a small multigene family in pine species where various members might be differentially regulated upon environmental signals [PMID 11027734].
